MNXR200712: reaction in the MetaNetX namespace

Reaction: PMF [side 1] + S-(2-aminoethyl)-L-cysteine [side 2] = PMF [side 2] + S-(2-aminoethyl)-L-cysteine [side 1]
Mass and charge balanced. Transport between compartments.
Compounds:
- PMF (MNXM01; mnx:PMF), H, charge 1, SMILES [H+]
- S-(2-aminoethyl)-L-cysteine (MNXM737743; chebi:156132), C5H13N2O2S, charge 1, SMILES [NH3+]CCSC[C@H]([NH3+])C(=O)[O-]

The same reaction in each source database:
- MetaCyc TRANS-RXN-492: S-(2-aminoethyl)-L-cysteine [inside] + H+ [outside] <=> S-(2-aminoethyl)-L-cysteine [outside] + H+ [inside]
